(2-aminobenzoyl)acetyl-CoA (cpd34290) in ModelSEED biochemistry

formula C30H39N8O18P3S, charge -4, mass 924.662; SMILES CC(C)(COP(=O)([O-])OP(=O)([O-])OC[C@H]1O[C@@H](n2cnc3c(N)ncnc32)[C@H](O)[C@@H]1OP(=O)([O-])[O-])[C@@H](O)C(=O)NCCC(=O)NCCSC(=O)CC(=O)c1ccccc1N; InChIKey OLOTULRNHWZRKJ-FUEUKBNZSA-J

MetaCyc CPD-19113; ChEBI 131447

Formed in:
- H+ + Malonyl-CoA + Anthranilyl-CoA <=> CoA + CO2 + (2-aminobenzoyl)acetyl-CoA (rxn45231, EC 2.3.1.262)
- H+ + Malonyl-CoA + anthraniloyl-PqsD <=> CO2 + L-Cysteine-Desulfurases + (2-aminobenzoyl)acetyl-CoA (rxn45786)
- H+ + Malonyl-CoA + S-anthraniloyl-L-cysteinyl-[PqsD protein] <=> CO2 + (2-aminobenzoyl)acetyl-CoA + L-cysteinyl-[PqsD protein] (rxn50829)
Consumed in:
- (2-aminobenzoyl)acetyl-CoA => CoA + H+ + 4-Hydroxy-2-quinolone (rxn42145)
- H2O + (2-aminobenzoyl)acetyl-CoA => CoA + H+ + (2-aminobenzoyl)acetate (rxn44544, EC 3.1.2.32)